Relations of Homo sapiens CHST3 in Recon X, through Pathway Commons
Pathway Commons derived these pairs by rule from the database's reactions. Any PMIDs belong to those reactions, and may not test the pair.

CHST3 catalyses a step that follows the step catalysed by B4GALT1 [PMID 1903938, 3094506, 3144273, 8991509, 9405390, 9405439 and 5 more]; B4GALT5 [PMID 1903938, 3094506, 3144273, 8991509, 9405390, 9405439 and 5 more]; CHPF [PMID 8991509, 9714738, 9883891, 10781596, 10913333, 10956661 and 8 more]; CHSY1 [PMID 8991509, 9714738, 9883891, 10781596, 10913333, 10956661 and 8 more]; CHSY3 [PMID 8991509, 9714738, 9883891, 10781596, 10913333, 10956661 and 8 more]; CSGALNACT1 [PMID 8991509, 9714738, 9883891, 10781596, 10913333, 10956661 and 8 more]; CSGALNACT2 [PMID 8991509, 9714738, 9883891, 10781596, 10913333, 10956661 and 8 more]; SLC35B2 [PMID 8619989, 8991509, 9405439, 9714738, 9883891, 10781596 and 10 more].
CHST3 catalyses a step that precedes the step catalysed by CHPF [PMID 8991509, 9714738, 9883891, 10781596, 10913333, 10956661 and 6 more]; CHPF2 [PMID 8991509, 9714738, 9883891, 10781596, 10913333, 10956661 and 6 more]; CHSY1 [PMID 8991509, 9714738, 9883891, 10781596, 10913333, 10956661 and 6 more]; CHSY3 [PMID 8991509, 9714738, 9883891, 10781596, 10913333, 10956661 and 6 more]; UST [PMID 8991509, 9714738, 9883891, 10187838, 10781596, 10913333 and 2 more].
CHST3 controls consumption of 3'-phosphonato-5'-adenylyl sulfate(4-) [PMID 8991509, 9405439, 9714738, 9883891, 10781596, 10913333 and 7 more].
CHST3 controls production of adenosine 3',5'-bismonophosphate(4-) [PMID 8991509, 9405439, 9714738, 9883891, 10781596, 10913333 and 3 more].